iETEC_1333: Exchange
Organism: Escherichia coli ETEC H10407
4 reactions and 5 genes.

1. O-acetyl-L-serine sulfhydrylase (SLCYSS), EC 2.5.1.47
   O-Acetyl-L-serine + Thiosulfate → Acetate + S-Sulfo-L-cysteine  (cytosol)
   Genes: ETEC_2534

2. Glutathione peridoxase (GTHPi_copy2), EC 1.11.1.9
   2 Reduced glutathione + Hydrogen peroxide → Oxidized glutathione + 2 H2O  (cytosol)
   Genes: ETEC_1743

3. Agmatine/putrescine antiporter (periplasm) (AGMPTRCtpp)
   Agmatine [periplasm] + Putrescine [cytosol] ⇌ Agmatine [cytosol] + Putrescine [periplasm]
   Genes: ETEC_0604

4. Diguanylate cyclase (DGUNC)
   2 GTP → Cyclic diguanosine monophosphate + 2 Diphosphate  (cytosol)
   Genes: ETEC_1585 or ETEC_1584